Type: complex
Organism: Homo sapiens

Curated causal relations that act on it:
1. NCLN (BOS complex subunit NCLN) is a component of [this complex].
  Evidence (PMID 36261522; Homo sapiens): Here we define the composition, function and assembly of a translocon specialized for multipass membrane protein biogenesis3. This 'multipass translocon' is distinguished by three components that selectively bind the ribosome-Sec61 complex during multipass protein synthesis: the GET- and EMC-like (GEL), protein associated with translocon (PAT) and back of Sec61 (BOS) complexes.
2. NOMO2 (BOS complex subunit NOMO2) is a component of [this complex].
  Evidence (PMID 36261522; Homo sapiens): Here we define the composition, function and assembly of a translocon specialized for multipass membrane protein biogenesis3. This 'multipass translocon' is distinguished by three components that selectively bind the ribosome-Sec61 complex during multipass protein synthesis: the GET- and EMC-like (GEL), protein associated with translocon (PAT) and back of Sec61 (BOS) complexes.
3. TMEM147 (BOS complex subunit TMEM147) is a component of [this complex].
  Evidence (PMID 36261522; Homo sapiens): Here we define the composition, function and assembly of a translocon specialized for multipass membrane protein biogenesis3. This 'multipass translocon' is distinguished by three components that selectively bind the ribosome-Sec61 complex during multipass protein synthesis: the GET- and EMC-like (GEL), protein associated with translocon (PAT) and back of Sec61 (BOS) complexes.

Regulated entity: BOS complex, NOMO2 variant
Identifier: SIGNOR-C579
Members: NCLN, TMEM147, NOMO2